Relations of Homo sapiens SLC25A19 in Recon X, through Pathway Commons
These relations were computed from reaction records, so a cited paper may support only one of the underlying steps.

SLC25A19 catalyses a step that follows the step catalysed by ACAD8 [PMID 11226231, 11768308]; ACAD9 [PMID 11226231, 11768308]; ACADL [PMID 11226231, 11768308]; ACADM [PMID 11226231, 11768308]; ACADVL [PMID 11226231, 11768308]; ACO1 [PMID 7061426, 7150652, 8717435, 11226231, 16906315]; ACO2 [PMID 7061426, 7150652, 8717435, 11226231, 16906315]; ACOX1 [PMID 11226231, 11768308]; ACOX3 [PMID 11226231, 11768308]; ACSS1 [PMID 7061426, 7150652, 8717435, 11226231, 16906315]; ACSS2 [PMID 7061426, 7150652, 8717435, 11226231, 16906315]; ACSS3 [PMID 7061426, 7150652, 8717435, 11226231, 16906315]; AK2 [PMID 195572, 8843353, 9434148, 11226231, 11485571]; AK3 [PMID 11226231, 11485571]; AK5 [PMID 10215863, 11226231]; CMPK1 [PMID 10462544, 11226231, 11912132]; DTYMK [PMID 11226231]; GUK1 [PMID 11226231]; HMGCR [PMID 9923963, 11226231, 11306702]; NME1 [PMID 8967971, 10585400, 11226231]; NME1-NME2 [PMID 8967971, 10585400, 11226231]; NME2 [PMID 8967971, 10585400, 11226231]; NME3 [PMID 8967971, 10585400, 11226231]; NME4 [PMID 3026468, 8967971, 9099850, 10585400, 11226231]; NME5 [PMID 8967971, 10585400, 11226231].
SLC25A19 catalyses a step that follows the step catalysed by NME6 [PMID 8967971, 10585400, 11226231]; NME7 [PMID 8967971, 10585400, 11226231]; OTC [PMID 7061426, 7150652, 8717435, 11226231, 16906315]; PKLR [PMID 8967971, 10585400, 11226231]; PKM [PMID 8967971, 10585400, 11226231]; RRM1 [PMID 11226231, 14729598]; RRM2 [PMID 11226231, 14729598]; TK2 [PMID 11226231, 11812127].
SLC25A19 catalyses a step that precedes the step catalysed by ACAD8 [PMID 11226231, 11768308]; ACAD9 [PMID 11226231, 11768308]; ACADL [PMID 11226231, 11768308]; ACADM [PMID 11226231, 11768308]; ACADVL [PMID 11226231, 11768308]; ACOX1 [PMID 11226231, 11768308]; ACOX3 [PMID 11226231, 11768308]; ADCY1 [PMID 1427768, 7860067, 7959689, 8076676, 10481931, 11226231 and 8 more]; ADCY10 [PMID 1427768, 7860067, 7959689, 8076676, 10481931, 11226231 and 8 more]; ADCY3 [PMID 1427768, 7860067, 7959689, 8076676, 10481931, 11226231 and 8 more]; ADCY4 [PMID 1427768, 7860067, 7959689, 8076676, 10481931, 11226231 and 8 more]; ADCY5 [PMID 1427768, 7860067, 7959689, 8076676, 10481931, 11226231 and 8 more]; ADCY6 [PMID 1427768, 7860067, 7959689, 8076676, 10481931, 11226231 and 8 more]; ADCY7 [PMID 1427768, 7860067, 7959689, 8076676, 10481931, 11226231 and 8 more]; ADCY9 [PMID 1427768, 7860067, 7959689, 8076676, 10481931, 11226231 and 8 more]; AK5 [PMID 10215863, 11226231]; ASNS [PMID 2564390, 2886907, 9829974, 11311135, 11742806, 15280038 and 1 more]; ATP6V0A1 [PMID 10224039, 11226231, 12628346]; ATP6V0A2 [PMID 10224039, 11226231, 12628346]; ATP6V0A4 [PMID 10224039, 11226231, 12628346]; ATP6V0B [PMID 10224039, 11226231, 12628346]; ATP6V0C [PMID 10224039, 11226231, 12628346]; ATP6V0D1 [PMID 10224039, 11226231, 12628346]; ATP6V0D2 [PMID 10224039, 11226231, 12628346]; ATP6V0E1 [PMID 10224039, 11226231, 12628346].
SLC25A19 catalyses a step that precedes the step catalysed by ATP6V1A [PMID 10224039, 11226231, 12628346]; ATP6V1B1 [PMID 10224039, 11226231, 12628346]; ATP6V1B2 [PMID 10224039, 11226231, 12628346]; ATP6V1C1 [PMID 10224039, 11226231, 12628346]; ATP6V1C2 [PMID 10224039, 11226231, 12628346]; ATP6V1D [PMID 10224039, 11226231, 12628346]; ATP6V1E1 [PMID 10224039, 11226231, 12628346]; ATP6V1E2 [PMID 10224039, 11226231, 12628346]; ATP6V1F [PMID 10224039, 11226231, 12628346]; ATP6V1G1 [PMID 10224039, 11226231, 12628346]; ATP6V1G2 [PMID 10224039, 11226231, 12628346]; ATP6V1G3 [PMID 10224039, 11226231, 12628346]; ATP6V1H [PMID 10224039, 11226231, 12628346]; CAD [PMID 9829974, 11311135, 11742806, 15280038, 16785209]; CMPK1 [PMID 10462544, 11226231, 11912132]; CTPS2 [PMID 9829974, 11311135, 11742806, 15280038, 16785209]; DTYMK [PMID 11226231]; DUT [PMID 8631816, 9070952, 11226231, 12799180]; GFPT1 [PMID 1460020, 9829974, 10198162, 11311135, 11742806, 11842094 and 2 more]; GFPT2 [PMID 1460020, 9829974, 10198162, 11311135, 11742806, 11842094 and 2 more]; GMPS [PMID 9829974, 11311135, 11742806, 15280038, 16785209]; GUK1 [PMID 11226231]; HMGCR [PMID 9923963, 11226231, 11306702]; NADK [PMID 11226231]; NADSYN1 [PMID 9829974, 11311135, 11742806, 15280038, 16785209].
SLC25A19 catalyses a step that precedes the step catalysed by NME1 [PMID 1296212, 3003500, 4762917, 4797019, 4822504, 5059882 and 9 more]; NME1-NME2 [PMID 1296212, 3003500, 4762917, 4797019, 4822504, 5059882 and 9 more]; NME2 [PMID 1296212, 3003500, 4762917, 4797019, 4822504, 5059882 and 9 more]; NME3 [PMID 1296212, 3003500, 4762917, 4797019, 4822504, 5059882 and 9 more]; NME4 [PMID 1296212, 3003500, 3026468, 4762917, 4797019, 4822504 and 11 more]; NME5 [PMID 1296212, 3003500, 4762917, 4797019, 4822504, 5059882 and 9 more]; NME6 [PMID 1296212, 3003500, 4762917, 4797019, 4822504, 5059882 and 9 more]; NME7 [PMID 1296212, 3003500, 4762917, 4797019, 4822504, 5059882 and 9 more]; PKLR [PMID 1296212, 3003500, 4762917, 4797019, 4822504, 5059882 and 9 more]; PKM [PMID 1296212, 3003500, 4762917, 4797019, 4822504, 5059882 and 9 more]; PPAT [PMID 8106516, 8380692, 9108165, 9829974, 11311135, 11742806 and 2 more]; SGPL1 [PMID 1459, 8132483, 11226231, 14598172, 18406340]; SLC1A5 [PMID 9829974, 11311135, 11742806, 14530974, 15280038, 16785209]; SLC38A3 [PMID 9829974, 10823827, 11311135, 11742806, 12845534, 15280038 and 1 more]; SLC38A5 [PMID 9829974, 10823827, 11311135, 11742806, 12845534, 15280038 and 1 more]; SLC3A2 [PMID 9829974, 10734121, 10863037, 11311135, 11742806, 14770310 and 2 more]; SLC7A10 [PMID 9829974, 10734121, 10863037, 11311135, 11742806, 14770310 and 2 more]; SLC7A5 [PMID 9829974, 11311135, 11742806, 14770309, 14770310, 15280038 and 1 more]; SLC7A6 [PMID 9829974, 11311135, 11742806, 14770309, 14770310, 15280038 and 1 more]; TCIRG1 [PMID 10224039, 11226231, 12628346]; TK2 [PMID 11226231, 11812127].
SLC25A19 controls transport of the chemical L-glutamine [PMID 9829974, 11311135, 11742806, 15280038, 16785209]; dADP(3-) [PMID 11226231]; dATP(4-) [PMID 11226231]; dCDP(3-) [PMID 11226231]; dCTP [PMID 11226231]; dGDP(3-) [PMID 11226231]; dGTP [PMID 11226231]; dTDP(3-) [PMID 11226231]; dTTP(4-) [PMID 11226231]; dUDP(3-) [PMID 11226231]; dUTP [PMID 11226231].